Organism: Homo sapiens

Ligands in cell-cell communication lists:
PLAUR (Urokinase plasminogen activator surface receptor): listed by HPMR (via LIANA); most lists have ligand and receptor the other way round
PLG (Plasminogen): listed by NicheNet v2
SERPINE1 (Plasminogen activator inhibitor 1): listed by NicheNet v2
ST14 (Suppressor of tumorigenicity 14 protein): listed by NicheNet v2; most lists have ligand and receptor the other way round

Receptor: PLAU
Protein name: Urokinase-type plasminogen activator